RHEA:25424: hypoxanthine phosphoribosyltransferase (part 2 of 2)

Enzyme classification: EC 2.4.2.8, hypoxanthine phosphoribosyltransferase
Equation: GMP + diphosphate = guanine + 5-phospho-alpha-D-ribose 1-diphosphate
Left side:
- GMP [guanosine 5'-monophosphate(2−)]: CHEBI:58115; formula C10H12N5O8P, charge -2; SMILES Nc1nc2c(ncn2[C@@H]2O[C@H](COP(=O)([O-])[O-])[C@@H](O)[C@H]2O)c(=O)[nH]1
- diphosphate [diphosphate(3−)]: CHEBI:33019; formula HO7P2, charge -3; SMILES O=P([O-])([O-])OP(=O)([O-])O
Right side:
- guanine: CHEBI:16235; formula C5H5N5O, charge 0; SMILES Nc1nc2[nH]cnc2c(=O)[nH]1
- 5-phospho-alpha-D-ribose 1-diphosphate [5-O-phosphonato-α-D-ribofuranosyl diphosphate(5−)]: CHEBI:58017; formula C5H8O14P3, charge -5; SMILES O=P([O-])([O-])OC[C@H]1O[C@H](OP(=O)([O-])OP(=O)([O-])[O-])[C@H](O)[C@@H]1O
Reaction SMILES (left to right): NC1=NC2=C(N=CN2[C@@H]2O[C@H](COP(=O)([O-])[O-])[C@@H](O)[C@H]2O)C(=O)N1.O=P([O-])([O-])OP(=O)([O-])O>>NC1=NC2=C(N=CN2)C(=O)N1.O=P([O-])([O-])OC[C@H]1O[C@H](OP(=O)([O-])OP(=O)([O-])[O-])[C@H](O)[C@@H]1O
Status: approved, chemically balanced.
Gene Ontology function: GO:0052657 guanine phosphoribosyltransferase activity
Cross-references: EcoCyc GUANPRIBOSYLTRAN-RXN; M-CSA M0048; MetaCyc GUANPRIBOSYLTRAN-RXN; KEGG R01229

- Methanosarcina barkeri (strain Fusaro / DSM 804): hpt, Hypoxanthine/guanine phosphoribosyltransferase (Q46C14; by sequence model)
- Methanosarcina mazei (strain ATCC BAA-159 / DSM 3647 / Goe1 / Go1 / JCM 11833 / OCM 88) (Methanosarcina frisia): hpt, Hypoxanthine/guanine phosphoribosyltransferase (Q8PVT4; by sequence model)
- Methanosphaerula palustris (strain ATCC BAA-1556 / DSM 19958 / E1-9c): hpt, Hypoxanthine/guanine phosphoribosyltransferase (B8GDM8; by sequence model)
- Methanospirillum hungatei JF-1 (strain ATCC 27890 / DSM 864 / NBRC 100397 / JF-1): hpt, Hypoxanthine/guanine phosphoribosyltransferase (Q2FSD3; by sequence model)
- Methanothermobacter thermautotrophicus (strain ATCC 29096 / DSM 1053 / JCM 10044 / NBRC 100330 / Delta H) (Methanobacterium thermoautotrophicum): hpt, Hypoxanthine/guanine phosphoribosyltransferase (O27375; by sequence model)
- Methanothermococcus okinawensis (strain DSM 14208 / JCM 11175 / IH1): hpt, Hypoxanthine/guanine phosphoribosyltransferase (F8AJL1; by sequence model)
- Methanothermus fervidus (strain ATCC 43054 / DSM 2088 / JCM 10308 / V24 S): hpt, Hypoxanthine/guanine phosphoribosyltransferase (E3GW42; by sequence model)
- Methanothrix soehngenii (strain ATCC 5969 / DSM 3671 / JCM 10134 / NBRC 103675 / OCM 69 / GP-6) (Methanosaeta concilii): hpt, Hypoxanthine/guanine phosphoribosyltransferase (F4BT36; by sequence model)
- Methanothrix thermoacetophila (strain DSM 6194 / JCM 14653 / NBRC 101360 / PT) (Methanosaeta thermophila): hpt, Hypoxanthine/guanine phosphoribosyltransferase (A0B870; by sequence model)
- Methanotorris igneus (strain DSM 5666 / JCM 11834 / Kol 5): hpt, Hypoxanthine/guanine phosphoribosyltransferase (F6BB32; by sequence model)
- Mus musculus (Mouse): Hprt1, Hypoxanthine-guanine phosphoribosyltransferase (P00493; physiological direction right-to-left; by similarity)
- Mus spretus (Western Mediterranean mouse) (Mus musculus spretus): Hprt1, Hypoxanthine-guanine phosphoribosyltransferase (Q64531; physiological direction right-to-left; by similarity)
- Mycobacterium avium: hpt, Hypoxanthine-guanine phosphoribosyltransferase (P96794; physiological direction right-to-left; by similarity)
- Mycobacterium bovis (strain ATCC BAA-935 / AF2122/97): hpt, Hypoxanthine-guanine phosphoribosyltransferase (P0A5T1; physiological direction right-to-left; by similarity)
- Mycobacterium leprae (strain TN): hpt, Hypoxanthine-guanine phosphoribosyltransferase (O69537; physiological direction right-to-left; by similarity)
- Mycobacterium tuberculosis (strain CDC 1551 / Oshkosh): hpt, Hypoxanthine-guanine phosphoribosyltransferase (P9WHQ8; physiological direction right-to-left; by similarity)
- Mycoplasmoides genitalium (strain ATCC 33530 / DSM 19775 / NCTC 10195 / G37) (Mycoplasma genitalium): hpt, Hypoxanthine-guanine phosphoribosyltransferase (P47696; physiological direction right-to-left; by similarity)
- Mycoplasmoides pneumoniae (strain ATCC 29342 / M129 / Subtype 1) (Mycoplasma pneumoniae): hpt, Hypoxanthine-guanine phosphoribosyltransferase (P75119; physiological direction right-to-left; by similarity)
- Nitratidesulfovibrio vulgaris (strain ATCC 29579 / DSM 644 / CCUG 34227 / NCIMB 8303 / VKM B-1760 / Hildenborough) (Desulfovibrio vulgaris): gpt, Xanthine-guanine phosphoribosyltransferase (Q72D63; physiological direction right-to-left; by sequence model)
- Nitratidesulfovibrio vulgaris (strain DP4) (Desulfovibrio vulgaris): gpt, Xanthine-guanine phosphoribosyltransferase (A1VES8; physiological direction right-to-left; by sequence model)
- Nitrobacter hamburgensis (strain DSM 10229 / NCIMB 13809 / X14): gpt, Xanthine-guanine phosphoribosyltransferase (Q1QK75; physiological direction right-to-left; by sequence model)
- Nitrobacter winogradskyi (strain ATCC 25391 / DSM 10237 / CIP 104748 / NCIMB 11846 / Nb-255): gpt, Xanthine-guanine phosphoribosyltransferase (Q3SQJ9; physiological direction right-to-left; by sequence model)
- Oleidesulfovibrio alaskensis (strain ATCC BAA-1058 / DSM 17464 / G20) (Desulfovibrio alaskensis): gpt, Xanthine-guanine phosphoribosyltransferase (Q311U1; physiological direction right-to-left; by sequence model)
- Pan troglodytes (Chimpanzee): HPRT1, Hypoxanthine-guanine phosphoribosyltransferase (A5A6I1; physiological direction right-to-left; by similarity)
- Pasteurella multocida (strain Pm70): gpt, Xanthine-guanine phosphoribosyltransferase (Q9CL73; physiological direction right-to-left; by sequence model)
- Pectobacterium atrosepticum (strain SCRI 1043 / ATCC BAA-672) (Erwinia carotovora subsp. atroseptica): gpt, Xanthine-guanine phosphoribosyltransferase (Q6D1I0; physiological direction right-to-left; by sequence model)
- Pectobacterium carotovorum subsp. carotovorum (strain PC1): gpt, Xanthine-guanine phosphoribosyltransferase (C6DCY0; physiological direction right-to-left; by sequence model)
- Photobacterium profundum (strain SS9): gpt, Xanthine-guanine phosphoribosyltransferase (Q6LTX6; physiological direction right-to-left; by sequence model)
- Photorhabdus laumondii subsp. laumondii (strain DSM 15139 / CIP 105565 / TT01) (Photorhabdus luminescens subsp. laumondii): gpt, Xanthine-guanine phosphoribosyltransferase (Q7N7B4; physiological direction right-to-left; by sequence model)
- Plasmodium falciparum (isolate FCR-3 / Gambia): LACZ, Hypoxanthine-guanine-xanthine phosphoribosyltransferase (P20035; physiological direction right-to-left; by similarity)
- Plasmodium falciparum (isolate K1 / Thailand): LACZ, Hypoxanthine-guanine-xanthine phosphoribosyltransferase (P07833; physiological direction right-to-left; by similarity)
- Proteus mirabilis (strain HI4320): gpt, Xanthine-guanine phosphoribosyltransferase (B4EUU7; physiological direction right-to-left; by sequence model)
- Rattus norvegicus (Rat): Hprt1, Hypoxanthine-guanine phosphoribosyltransferase (P27605; physiological direction right-to-left; by similarity)
- Rhizobium etli (strain ATCC 51251 / DSM 11541 / JCM 21823 / NBRC 15573 / CFN 42): gpt, Xanthine-guanine phosphoribosyltransferase (Q2K9D7; physiological direction right-to-left; by sequence model)
- Rhizobium johnstonii (strain DSM 114642 / LMG 32736 / 3841) (Rhizobium leguminosarum bv. viciae): gpt, Xanthine-guanine phosphoribosyltransferase (Q1MHW9; physiological direction right-to-left; by sequence model)
- Rhizobium meliloti (strain 1021) (Ensifer meliloti) (Sinorhizobium meliloti): gpt, Xanthine-guanine phosphoribosyltransferase (Q92PU1; physiological direction right-to-left; by sequence model)
- Rhodobacter capsulatus (strain ATCC BAA-309 / NBRC 16581 / SB1003): hpt, Hypoxanthine-guanine phosphoribosyltransferase (P37171; physiological direction right-to-left; by similarity)
- Rhodopseudomonas palustris (strain ATCC BAA-98 / CGA009): gpt, Xanthine-guanine phosphoribosyltransferase (Q6N7S7; physiological direction right-to-left; by sequence model)
- Rhodopseudomonas palustris (strain BisB18): gpt, Xanthine-guanine phosphoribosyltransferase (Q212I9; physiological direction right-to-left; by sequence model)
- Rhodopseudomonas palustris (strain BisB5): gpt, Xanthine-guanine phosphoribosyltransferase (Q138L1; physiological direction right-to-left; by sequence model)
- Rhodopseudomonas palustris (strain HaA2): gpt, Xanthine-guanine phosphoribosyltransferase (Q2IV51; physiological direction right-to-left; by sequence model)
- Roseobacter denitrificans (strain ATCC 33942 / OCh 114) (Erythrobacter sp. (strain OCh 114)) (Roseobacter denitrificans): gpt, Xanthine-guanine phosphoribosyltransferase (Q163Y8; physiological direction right-to-left; by sequence model)
- Ruegeria pomeroyi (strain ATCC 700808 / DSM 15171 / DSS-3) (Silicibacter pomeroyi): gpt, Xanthine-guanine phosphoribosyltransferase (Q5LRI5; physiological direction right-to-left; by sequence model)
- Ruegeria sp. (strain TM1040) (Silicibacter sp.): gpt, Xanthine-guanine phosphoribosyltransferase (Q1GHI7; physiological direction right-to-left; by sequence model)
- Salmonella agona (strain SL483): gpt, Xanthine-guanine phosphoribosyltransferase (B5EWK0; physiological direction right-to-left; by sequence model)
- Salmonella arizonae (strain ATCC BAA-731 / CDC346-86 / RSK2980): gpt, Xanthine-guanine phosphoribosyltransferase (A9MNR9; physiological direction right-to-left; by sequence model)
- Salmonella choleraesuis (strain SC-B67): gpt, Xanthine-guanine phosphoribosyltransferase (Q57ST7; physiological direction right-to-left; by sequence model)
- Salmonella dublin (strain CT_02021853): gpt, Xanthine-guanine phosphoribosyltransferase (B5FJW9; physiological direction right-to-left; by sequence model)
- Salmonella enteritidis PT4 (strain P125109): gpt, Xanthine-guanine phosphoribosyltransferase (B5R4S1; physiological direction right-to-left; by sequence model)
- Salmonella gallinarum (strain 287/91 / NCTC 13346): gpt, Xanthine-guanine phosphoribosyltransferase (B5R5R4; physiological direction right-to-left; by sequence model)
- Salmonella heidelberg (strain SL476): gpt, Xanthine-guanine phosphoribosyltransferase (B4T7Q0; physiological direction right-to-left; by sequence model)
- Salmonella newport (strain SL254): gpt, Xanthine-guanine phosphoribosyltransferase (B4SVV9; physiological direction right-to-left; by sequence model)
- Salmonella paratyphi A (strain AKU_12601): gpt, Xanthine-guanine phosphoribosyltransferase (B5BDQ2; physiological direction right-to-left; by sequence model)
- Salmonella paratyphi A (strain ATCC 9150 / SARB42): gpt, Xanthine-guanine phosphoribosyltransferase (Q5PF80; physiological direction right-to-left; by sequence model)
- Salmonella paratyphi B (strain ATCC BAA-1250 / SPB7): gpt, Xanthine-guanine phosphoribosyltransferase (A9MY09; physiological direction right-to-left; by sequence model)
- Salmonella paratyphi C (strain RKS4594): gpt, Xanthine-guanine phosphoribosyltransferase (C0Q6T6; physiological direction right-to-left; by sequence model)
- Salmonella schwarzengrund (strain CVM19633): gpt, Xanthine-guanine phosphoribosyltransferase (B4TZ85; physiological direction right-to-left; by sequence model)
- Salmonella typhi: gpt, Xanthine-guanine phosphoribosyltransferase (P0A278; physiological direction right-to-left; by sequence model)
- Salmonella typhimurium (strain LT2 / SGSC1412 / ATCC 700720): hpt, Hypoxanthine phosphoribosyltransferase (O33799; physiological direction right-to-left; by similarity); gpt, Xanthine-guanine phosphoribosyltransferase (P0A277; physiological direction right-to-left; by sequence model)
- Schistosoma mansoni (Blood fluke): HGPRT, Hypoxanthine-guanine phosphoribosyltransferase (P09383)
- Schizosaccharomyces pombe (strain 972 / ATCC 24843) (Fission yeast): hpt1, Hypoxanthine-guanine phosphoribosyltransferase (O13917; physiological direction right-to-left; by similarity)
- Serratia proteamaculans (strain 568): gpt, Xanthine-guanine phosphoribosyltransferase (A8GAD0; physiological direction right-to-left; by sequence model)
- Shigella boydii serotype 18 (strain CDC 3083-94 / BS512): gpt, Xanthine-guanine phosphoribosyltransferase (B2U3S9; physiological direction right-to-left; by sequence model)
- Shigella boydii serotype 4 (strain Sb227): gpt, Xanthine-guanine phosphoribosyltransferase (Q325P8; physiological direction right-to-left; by sequence model)
- Shigella dysenteriae serotype 1 (strain Sd197): gpt, Xanthine-guanine phosphoribosyltransferase (Q32J21; physiological direction right-to-left; by sequence model)
- Shigella flexneri: hpt, Hypoxanthine phosphoribosyltransferase (P0A9M4; physiological direction right-to-left; by similarity); gpt, Xanthine-guanine phosphoribosyltransferase (P0A9M7; physiological direction right-to-left; by sequence model)
- Shigella flexneri serotype 5b (strain 8401): gpt, Xanthine-guanine phosphoribosyltransferase (Q0T7Q9; physiological direction right-to-left; by sequence model)
- Shigella sonnei (strain Ss046): gpt, Xanthine-guanine phosphoribosyltransferase (Q3Z599; physiological direction right-to-left; by sequence model)
- Sinorhizobium medicae (strain WSM419) (Ensifer medicae): gpt, Xanthine-guanine phosphoribosyltransferase (A6U9A2; physiological direction right-to-left; by sequence model)
- Sodalis glossinidius (strain morsitans): gpt, Xanthine-guanine phosphoribosyltransferase (Q2NVF2; physiological direction right-to-left; by sequence model)
- Staphylococcus aureus (strain COL): hpt, Hypoxanthine-guanine phosphoribosyltransferase (Q5HIG5; physiological direction right-to-left; by similarity)
- Staphylococcus aureus (strain MRSA252): hpt, Hypoxanthine-guanine phosphoribosyltransferase (Q6GJG1; physiological direction right-to-left; by similarity)
- Staphylococcus aureus (strain MSSA476): hpt, Hypoxanthine-guanine phosphoribosyltransferase (Q6GBX8; physiological direction right-to-left; by similarity)
- Staphylococcus aureus (strain MW2): hpt, Hypoxanthine-guanine phosphoribosyltransferase (P65828; physiological direction right-to-left; by similarity)
- Staphylococcus aureus (strain Mu50 / ATCC 700699): hpt, Hypoxanthine-guanine phosphoribosyltransferase (P65827; physiological direction right-to-left; by similarity)
- Staphylococcus aureus (strain N315): hpt, Hypoxanthine-guanine phosphoribosyltransferase (P99085; physiological direction right-to-left; by similarity)
- Staphylococcus epidermidis (strain ATCC 12228 / FDA PCI 1200): hpt, Hypoxanthine-guanine phosphoribosyltransferase (Q8CQV4; physiological direction right-to-left; by similarity)
- Staphylococcus epidermidis (strain ATCC 35984 / DSM 28319 / BCRC 17069 / CCUG 31568 / BM 3577 / RP62A): hpt, Hypoxanthine-guanine phosphoribosyltransferase (Q5HRP4; physiological direction right-to-left; by similarity)
- Streptococcus agalactiae serotype III (strain NEM316): hpt, Hypoxanthine-guanine phosphoribosyltransferase (Q8E7Y1; physiological direction right-to-left; by similarity)
- Streptococcus agalactiae serotype V (strain ATCC BAA-611 / 2603 V/R): hpt, Hypoxanthine-guanine phosphoribosyltransferase (Q8E2H3; physiological direction right-to-left; by similarity)
- Streptococcus mutans serotype c (strain ATCC 700610 / UA159): hpt, Hypoxanthine-guanine phosphoribosyltransferase (Q8DWM8; physiological direction right-to-left; by similarity)
- Streptococcus pneumoniae (strain ATCC BAA-255 / R6): hpt, Hypoxanthine-guanine phosphoribosyltransferase (Q8DRP8; physiological direction right-to-left; by similarity)
- Streptococcus pneumoniae serotype 4 (strain ATCC BAA-334 / TIGR4): hpt, Hypoxanthine-guanine phosphoribosyltransferase (Q97TC4; physiological direction right-to-left; by similarity)
- Streptococcus pyogenes serotype M18 (strain MGAS8232): hpt, Hypoxanthine-guanine phosphoribosyltransferase (Q7CNQ9; physiological direction right-to-left; by similarity)
- Streptococcus pyogenes serotype M3 (strain ATCC BAA-595 / MGAS315): hpt, Hypoxanthine-guanine phosphoribosyltransferase (P0DD40; physiological direction right-to-left; by similarity)
- Streptococcus pyogenes serotype M3 (strain SSI-1): hpt, Hypoxanthine-guanine phosphoribosyltransferase (P0DD41; physiological direction right-to-left; by similarity)
- Streptococcus pyogenes serotype M6 (strain ATCC BAA-946 / MGAS10394): hpt, Hypoxanthine-guanine phosphoribosyltransferase (Q5XEL6; physiological direction right-to-left; by similarity)
- Streptococcus thermophilus (strain ATCC BAA-250 / LMG 18311): hpt, Hypoxanthine-guanine phosphoribosyltransferase (Q5M6K8; physiological direction right-to-left; by similarity)
- Streptococcus thermophilus (strain CNRZ 1066): hpt, Hypoxanthine-guanine phosphoribosyltransferase (Q5M216; physiological direction right-to-left; by similarity)
- Sus scrofa (Pig): HPRT1, Hypoxanthine-guanine phosphoribosyltransferase (Q45FY6; physiological direction right-to-left; by similarity)
- Tritrichomonas foetus (Trichomonas foetus) (Tritrichomonas suis): HPT, Hypoxanthine-guanine-xanthine phosphoribosyltransferase (P51900; physiological direction right-to-left; by similarity)
- Trypanosoma brucei brucei: HGPRT, Hypoxanthine-guanine phosphoribosyltransferase (Q07010)
- Vibrio atlanticus (strain LGP32) (Vibrio splendidus (strain Mel32)): gpt, Xanthine-guanine phosphoribosyltransferase (B7VJB5; physiological direction right-to-left; by sequence model)
- Vibrio campbellii (strain ATCC BAA-1116): gpt, Xanthine-guanine phosphoribosyltransferase (A7MWU9; physiological direction right-to-left; by sequence model)
- Vibrio cholerae serotype O1 (strain ATCC 39315 / El Tor Inaba N16961): gpt, Xanthine-guanine phosphoribosyltransferase (Q9KPT5; physiological direction right-to-left; by sequence model)
- Vibrio cholerae serotype O1 (strain ATCC 39541 / Classical Ogawa 395 / O395): gpt, Xanthine-guanine phosphoribosyltransferase (A5F5Y8; physiological direction right-to-left; by sequence model)
- Vibrio cholerae serotype O1 (strain M66-2): gpt, Xanthine-guanine phosphoribosyltransferase (C3LQ49; physiological direction right-to-left; by sequence model)
- Vibrio harveyi (Beneckea harveyi): hpt, Hypoxanthine phosphoribosyltransferase (P18134; physiological direction right-to-left; by similarity)
- Vibrio parahaemolyticus serotype O3:K6 (strain RIMD 2210633): gpt, Xanthine-guanine phosphoribosyltransferase (Q87RV3; physiological direction right-to-left; by sequence model)
- Vibrio vulnificus (strain CMCP6): gpt, Xanthine-guanine phosphoribosyltransferase (Q8DF90; physiological direction right-to-left; by sequence model)
- Vibrio vulnificus (strain YJ016): gpt, Xanthine-guanine phosphoribosyltransferase (Q7MN62; physiological direction right-to-left; by sequence model)
- Yersinia enterocolitica serotype O:8 / biotype 1B (strain NCTC 13174 / 8081): gpt, Xanthine-guanine phosphoribosyltransferase (A1JNY0; physiological direction right-to-left; by sequence model)
- Yersinia pestis: gpt, Xanthine-guanine phosphoribosyltransferase (Q8ZC05; physiological direction right-to-left; by sequence model)
- Yersinia pestis (strain Pestoides F): gpt, Xanthine-guanine phosphoribosyltransferase (A4TPK4; physiological direction right-to-left; by sequence model)
- Yersinia pestis bv. Antiqua (strain Angola): gpt, Xanthine-guanine phosphoribosyltransferase (A9R2X4; physiological direction right-to-left; by sequence model)
- Yersinia pestis bv. Antiqua (strain Antiqua): gpt, Xanthine-guanine phosphoribosyltransferase (Q1C4E3; physiological direction right-to-left; by sequence model)
- Yersinia pestis bv. Antiqua (strain Nepal516): gpt, Xanthine-guanine phosphoribosyltransferase (Q1CLD0; physiological direction right-to-left; by sequence model)
- Yersinia pseudotuberculosis serotype I (strain IP32953): gpt, Xanthine-guanine phosphoribosyltransferase (Q66DZ2; physiological direction right-to-left; by sequence model)
- Yersinia pseudotuberculosis serotype IB (strain PB1/+): gpt, Xanthine-guanine phosphoribosyltransferase (B2K658; physiological direction right-to-left; by sequence model)
- Yersinia pseudotuberculosis serotype O:1b (strain IP 31758): gpt, Xanthine-guanine phosphoribosyltransferase (A7FLI5; physiological direction right-to-left; by sequence model)
- Yersinia pseudotuberculosis serotype O:3 (strain YPIII): gpt, Xanthine-guanine phosphoribosyltransferase (B1JIH6; physiological direction right-to-left; by sequence model)

Literature: PMID:18245832, PMID:10545170
